Curated chemical-gene interactions, Comparative Toxicogenomics Database
Organism: organism not stated

The compound results in decreased activity of protein:
- CSNK1D (PMID 16027726)

Compound: IC 261 (MeSH C411652)
